Text mining of the figure suggests these Homo sapiens genes: HIF1A, ILK, PTEN, MIR492, CXCL12, PDK1, MTOR, CDH2, CDH1

Caption: Multi-miRNA targeted regulation of PTEN/PI3K/AKT pathway-related genes, thereby activating or inhibiting the PI3K/Akt/mTOR signaling pathway to affect the occurrence and development of EMT in HCC cells
Paper: The underlying mechanism and targeted therapy strategy of miRNAs cross-regulating EMT process through multiple signaling pathways in hepatocellular carcinoma. Juan Chen, et al. Front Mol Biosci. 2024;11(NA). PMC10995332, F3
Pathway figure: Underlying mechanism and targeted therapy strategy of miRNAs cross-regulating EMT process through multiple signaling pathways in hepatocellular carcinoma
